Class: enzyme

Ligands:
MS023 (inhibitor, inhibition, family selective; pKi 8.9; human)
MS049 (inhibitor, inhibition; pIC50 5.8; human; PMID 27584694)

Target: protein arginine methyltransferase 8
Family: Protein arginine N-methyltransferases
Genes: human PRMT8; mouse Prmt8; rat Prmt8